Reaction catalysed:
- L-cysteinyl-[prolipoprotein] + a 1,2-diacyl-sn-glycero-3-phospho-(1'-sn-glycerol) = an S-1,2-diacyl-sn-glyceryl-L-cysteinyl-[prolipoprotein] + sn-glycerol 1-phosphate + H(+)
Rhea reactions: L-cysteinyl-[prolipoprotein] + a 1,2-diacyl-sn-glycero-3-phospho-(1'-sn-glycerol) = an S-1,2-diacyl-sn-glyceryl-L-cysteinyl-[prolipoprotein] + sn-glycerol 1-phosphate + H(+) (RHEA:56712)
Pathways recorded on its proteins:
- Protein modification; lipoprotein biosynthesis (diacylglyceryl transfer) (536)

- Listeria innocua serovar 6a (strain ATCC BAA-680 / CLIP 11262): lgt (Q928B1)
- Listeria monocytogenes serotype 4a (strain HCC23): lgt (B8DBM9)
- Listeria monocytogenes serotype 4b (strain CLIP80459): lgt (C1KYP9)
- Listeria monocytogenes serotype 4b (strain F2365): lgt (Q71WU5)
- Listeria monocytogenes serovar 1/2a (strain ATCC BAA-679 / EGD-e): lgt (Q8Y4G2)
- Listeria welshimeri serovar 6b (strain ATCC 35897 / DSM 20650 / CCUG 15529 / CIP 8149 / NCTC 11857 / SLCC 5334 / V8): lgt (A0ALG6)
- Lysinibacillus sphaericus (strain C3-41): lgt (B1HVP3)
- Malacoplasma penetrans (strain HF-2) (Mycoplasma penetrans): lgt (Q8EWA4)
- Mannheimia succiniciproducens (strain KCTC 0769BP / MBEL55E): lgt (Q65VJ7)
- Marinomonas sp. (strain MWYL1): lgt (A6W1R8)
- Mesorhizobium japonicum (strain LMG 29417 / CECT 9101 / MAFF 303099) (Mesorhizobium loti (strain MAFF 303099)): lgt (Q98HW8)
- Methylibium petroleiphilum (strain ATCC BAA-1232 / LMG 22953 / PM1): lgt (A2SFL2)
- Methylobacillus flagellatus (strain ATCC 51484 / DSM 6875 / VKM B-1610 / KT): lgt (Q1H4H7)
- Methylocella silvestris (strain DSM 15510 / CIP 108128 / LMG 27833 / NCIMB 13906 / BL2): lgt (B8ENH3)
- Methylococcus capsulatus (strain ATCC 33009 / NCIMB 11132 / Bath): lgt (Q603S3)
- Mycobacterium avium (strain 104): lgt (A0QHG7)
- Mycobacterium bovis (strain ATCC BAA-935 / AF2122/97): lgt (Q7VEW5)
- Mycobacterium bovis (strain BCG / Pasteur 1173P2): lgt (A1KJ30)
- Mycobacterium bovis (strain BCG / Tokyo 172 / ATCC 35737 / TMC 1019): lgt (C1ANN6)
- Mycobacterium leprae (strain Br4923): lgt (B8ZRC2)
- Mycobacterium leprae (strain TN): lgt (Q9CC52)
- Mycobacterium tuberculosis (strain ATCC 25177 / H37Ra): lgt (A5U2X0)
- Mycobacterium tuberculosis (strain ATCC 25618 / H37Rv): lgt (P9WK93)
- Mycobacterium tuberculosis (strain CDC 1551 / Oshkosh): lgt (P9WK92)
- Mycobacteroides abscessus (strain ATCC 19977 / DSM 44196 / CCUG 20993 / CIP 104536 / JCM 13569 / NCTC 13031 / TMC 1543 / L948) (Mycobacterium abscessus): lgt (B1MBV1)
- Mycolicibacterium paratuberculosis (strain ATCC BAA-968 / K-10) (Mycobacterium paratuberculosis): lgt (P60972)
- Mycoplasmoides gallisepticum (strain R(low / passage 15 / clone 2)) (Mycoplasma gallisepticum): lgt (Q7NAE3)
- Mycoplasmoides genitalium (strain ATCC 33530 / DSM 19775 / NCTC 10195 / G37) (Mycoplasma genitalium): lgt (P47332)
- Mycoplasmoides pneumoniae (strain ATCC 29342 / M129 / Subtype 1) (Mycoplasma pneumoniae): lgt (P75547)
- Mycoplasmopsis pulmonis (strain UAB CTIP) (Mycoplasma pulmonis): lgt (Q98PL0)
- Neisseria gonorrhoeae (strain ATCC 700825 / FA 1090): lgt (Q5F8D6)
- Neisseria gonorrhoeae (strain NCCP11945): lgt (B4RLF2)
- Neisseria meningitidis serogroup A / serotype 4A (strain DSM 15465 / Z2491): lgt (Q9JUK4)
- Neisseria meningitidis serogroup B (strain ATCC BAA-335 / MC58): lgt (Q9JZF9)
- Neisseria meningitidis serogroup C (strain 053442): lgt (A9LYZ3)
- Neisseria meningitidis serogroup C / serotype 2a (strain ATCC 700532 / DSM 15464 / FAM18): lgt (A1KTV8)
- Nitratidesulfovibrio vulgaris (strain ATCC 29579 / DSM 644 / CCUG 34227 / NCIMB 8303 / VKM B-1760 / Hildenborough) (Desulfovibrio vulgaris): lgt (Q72G45)
- Nitratidesulfovibrio vulgaris (strain DP4) (Desulfovibrio vulgaris): lgt (A1VHP3)
- Nitratidesulfovibrio vulgaris (strain DSM 19637 / Miyazaki F) (Desulfovibrio vulgaris): lgt (B8DQF5)
- Nitrobacter hamburgensis (strain DSM 10229 / NCIMB 13809 / X14): lgt (Q1QIW5)
- Nitrobacter winogradskyi (strain ATCC 25391 / DSM 10237 / CIP 104748 / NCIMB 11846 / Nb-255): lgt (Q3SPN4)
- Nitrosomonas europaea (strain ATCC 19718 / CIP 103999 / KCTC 2705 / NBRC 14298): lgt (Q820A4)
- Nitrosospira multiformis (strain ATCC 25196 / NCIMB 11849 / C 71): lgt (Q2YC65)
- Nocardia farcinica (strain IFM 10152): lgt (Q5YYN2)
- Nostoc sp. (strain PCC 7120 / SAG 25.82 / UTEX 2576): lgt (Q8YN71)
- Oceanobacillus iheyensis (strain DSM 14371 / CIP 107618 / JCM 11309 / KCTC 3954 / HTE831): lgt (Q8CX97)
- Oleidesulfovibrio alaskensis (strain ATCC BAA-1058 / DSM 17464 / G20) (Desulfovibrio alaskensis): lgt (Q30UT6)
- Paenarthrobacter aurescens (strain TC1): lgt (P60966)
- Paraburkholderia phymatum (strain DSM 17167 / CIP 108236 / LMG 21445 / STM815) (Burkholderia phymatum): lgt (B2JES9)
- Paraburkholderia phytofirmans (strain DSM 17436 / LMG 22146 / PsJN) (Burkholderia phytofirmans): lgt (B2T152)
- Paraburkholderia xenovorans (strain LB400): lgt (Q143Y3)
- Paracidovorax citrulli (strain AAC00-1) (Acidovorax citrulli): lgt (A1TMB0)
- Paramagnetospirillum magneticum (strain ATCC 700264 / AMB-1) (Magnetospirillum magneticum): lgt (Q2W9S6)
- Parasynechococcus marenigrum (strain WH8102): lgt (Q7U564)
- Pasteurella multocida (strain Pm70): lgt (Q9CPG2)
- Pectobacterium atrosepticum (strain SCRI 1043 / ATCC BAA-672) (Erwinia carotovora subsp. atroseptica): lgt (Q6D8I7)
- Pectobacterium carotovorum subsp. carotovorum (strain PC1): lgt (C6DAE8)
- Pediococcus pentosaceus (strain ATCC 25745 / CCUG 21536 / LMG 10740 / 183-1w): lgt (Q03GY4)
- Phenylobacterium zucineum (strain HLK1): lgt (B4R8Q2)
- Photobacterium profundum (strain SS9): lgt (Q6LUM2)
- Photorhabdus laumondii subsp. laumondii (strain DSM 15139 / CIP 105565 / TT01) (Photorhabdus luminescens subsp. laumondii): lgt (Q7N8U5)
- Polaromonas naphthalenivorans (strain CJ2): lgt (A1VR95)
- Polaromonas sp. (strain JS666 / ATCC BAA-500): lgt (Q12BS8)
- Polynucleobacter asymbioticus (strain DSM 18221 / CIP 109841 / QLW-P1DMWA-1) (Polynucleobacter necessarius subsp. asymbioticus): lgt (A4SWH9)
- Polynucleobacter necessarius subsp. necessarius (strain STIR1): lgt (B1XVJ0)
- Porphyromonas gingivalis (strain ATCC 33277 / DSM 20709 / CIP 103683 / JCM 12257 / NCTC 11834 / 2561): lgt (B2RJ03)
- Porphyromonas gingivalis (strain ATCC BAA-308 / W83): lgt (Q7MW41)
- Prochlorococcus marinus (strain AS9601): lgt (A2BPU3)
- Prochlorococcus marinus (strain MIT 9211): lgt (A9BE82)
- Prochlorococcus marinus (strain MIT 9215): lgt (A8G3H5)
- Prochlorococcus marinus (strain MIT 9301): lgt (A3PBI3)
- Prochlorococcus marinus (strain MIT 9303): lgt (A2C7F4)
- Prochlorococcus marinus (strain MIT 9312): lgt (Q31C74)
- Prochlorococcus marinus (strain MIT 9313): lgt (Q7V652)
- Prochlorococcus marinus (strain MIT 9515): lgt (A2BVC2)
- Prochlorococcus marinus (strain NATL1A): lgt (A2C0R7)
- Prochlorococcus marinus (strain NATL2A): lgt (Q46LZ1)
- Prochlorococcus marinus (strain SARG / CCMP1375 / SS120): lgt (Q7VDC2)
- Prochlorococcus marinus subsp. pastoris (strain CCMP1986 / NIES-2087 / MED4): lgt (Q7V2L6)
- Proteus mirabilis (strain HI4320): lgt (B4F2G7)
- Protochlamydia amoebophila (strain UWE25): lgt (Q6MC92)
- Pseudoalteromonas atlantica (strain T6c / ATCC BAA-1087): lgt (Q15P45)
- Pseudoalteromonas translucida (strain TAC 125): lgt (Q3IDN2)
- Pseudomonas aeruginosa (strain ATCC 15692 / DSM 22644 / CIP 104116 / JCM 14847 / LMG 12228 / 1C / PRS 101 / PAO1): lgt (Q9I6F2)
- Pseudomonas aeruginosa (strain LESB58): lgt (B7V2Q4)
- Pseudomonas aeruginosa (strain UCBPP-PA14): lgt (Q02U74)
- Pseudomonas entomophila (strain DSM 28517 / CCUG 61470 / CECT 7985 / L48): lgt (Q1I3C6)
- Pseudomonas fluorescens (strain ATCC BAA-477 / NRRL B-23932 / Pf-5): lgt (Q4K479)
- Pseudomonas fluorescens (strain Pf0-1): lgt (Q3K543)
- Pseudomonas fluorescens (strain SBW25): lgt (C3K3Q9)
- Pseudomonas paraeruginosa (strain DSM 24068 / PA7) (Pseudomonas aeruginosa (strain PA7)): lgt (A6UYE4)
- Pseudomonas putida (strain ATCC 47054 / DSM 6125 / CFBP 8728 / NCIMB 11950 / KT2440): lgt (Q88CN8)
- Pseudomonas putida (strain ATCC 700007 / DSM 6899 / JCM 31910 / BCRC 17059 / LMG 24140 / F1): lgt (A5WAK7)
- Pseudomonas putida (strain GB-1): lgt (B0KP20)
- Pseudomonas putida (strain W619): lgt (B1J2P4)
- Pseudomonas savastanoi pv. phaseolicola (strain 1448A / Race 6) (Pseudomonas syringae pv. phaseolicola (strain 1448A / Race 6)): lgt (Q48CC8)
- Pseudomonas syringae pv. syringae (strain B728a): lgt (Q4ZLV4)
- Pseudomonas syringae pv. tomato (strain ATCC BAA-871 / DC3000): lgt (Q87UL3)
- Psychrobacter arcticus (strain DSM 17307 / VKM B-2377 / 273-4): lgt (Q4FQ51)
- Psychromonas ingrahamii (strain DSM 17664 / CCUG 51855 / 37): lgt (A1SS95)
- Ralstonia nicotianae (strain ATCC BAA-1114 / GMI1000) (Ralstonia solanacearum): lgt (Q8XWR3)
- Ralstonia pickettii (strain 12J): lgt (B2UAK3)
- Rhizobium leguminosarum bv. trifolii (strain WSM2304): lgt (B5ZY45)
- Rhizobium meliloti (strain 1021) (Ensifer meliloti) (Sinorhizobium meliloti): lgt (Q92N77)
- Rhizorhabdus wittichii (strain DSM 6014 / CCUG 31198 / JCM 15750 / NBRC 105917 / EY 4224 / RW1) (Sphingomonas wittichii): lgt (A5V5N0)
- Rhodococcus jostii (strain RHA1): lgt (Q0SHZ8)
- Rhodopirellula baltica (strain DSM 10527 / NCIMB 13988 / SH1): lgt (Q7UMF7)
- Rhodopseudomonas palustris (strain ATCC BAA-98 / CGA009): lgt (P60973)
- Rhodopseudomonas palustris (strain BisA53): lgt (Q07RP9)
- Rhodospirillum centenum (strain ATCC 51521 / SW): lgt (B6ITJ7)
- Rhodospirillum rubrum (strain ATCC 11170 / ATH 1.1.1 / DSM 467 / LMG 4362 / NCIMB 8255 / S1): lgt (Q2RWQ0)
- Rickettsia africae (strain ESF-5): lgt (C3PM81)
- Rickettsia akari (strain Hartford): lgt (A8GLY7)
- Rickettsia bellii (strain OSU 85-389): lgt (A8GUC9)
- Rickettsia bellii (strain RML369-C): lgt (Q1RKL9)
- Rickettsia canadensis (strain McKiel): lgt (A8EXB4)
- Rickettsia conorii (strain ATCC VR-613 / Malish 7): lgt (Q92JJ5)
- Rickettsia felis (strain ATCC VR-1525 / URRWXCal2) (Rickettsia azadi): lgt (Q4UN74)
- Rickettsia peacockii (strain Rustic): lgt (C4K166)
- Rickettsia prowazekii (strain Madrid E): lgt (Q9ZE99)
- Rickettsia rickettsii (strain Iowa): lgt (B0BVZ1)
- Rickettsia rickettsii (strain Sheila Smith): lgt (A8GQK5)
- Rickettsia typhi (strain ATCC VR-144 / Wilmington): lgt (Q68XS2)
- Roseobacter denitrificans (strain ATCC 33942 / OCh 114) (Erythrobacter sp. (strain OCh 114)) (Roseobacter denitrificans): lgt (Q162V9)
- Ruegeria pomeroyi (strain ATCC 700808 / DSM 15171 / DSS-3) (Silicibacter pomeroyi): lgt (Q5LUZ4)
- Salmonella agona (strain SL483): lgt (B5F4U6)
- Salmonella arizonae (strain ATCC BAA-731 / CDC346-86 / RSK2980): lgt (A9MS81)
- Salmonella choleraesuis (strain SC-B67): lgt (Q57KB5)
- Salmonella dublin (strain CT_02021853): lgt (B5FUB0)
- Salmonella enteritidis PT4 (strain P125109): lgt (B5QWT4)
- Salmonella gallinarum (strain 287/91 / NCTC 13346): lgt (B5RDX8)
- Salmonella heidelberg (strain SL476): lgt (B4TGQ7)
- Salmonella newport (strain SL254): lgt (B4T4Z4)
- Salmonella paratyphi A (strain AKU_12601): lgt (B5BFG7)
- Salmonella paratyphi A (strain ATCC 9150 / SARB42): lgt (Q5PEN5)
- Salmonella paratyphi B (strain ATCC BAA-1250 / SPB7): lgt (A9N2L8)
- Salmonella paratyphi C (strain RKS4594): lgt (C0PXJ0)
- Salmonella schwarzengrund (strain CVM19633): lgt (B4TUM0)
- Salmonella typhi: lgt (P60958)
- Salmonella typhimurium (strain LT2 / SGSC1412 / ATCC 700720): lgt (P60959)
- Serratia proteamaculans (strain 568): lgt (A8GIH8)
- Shewanella oneidensis (strain ATCC 700550 / JCM 31522 / CIP 106686 / LMG 19005 / NCIMB 14063 / MR-1): lgt (Q8EH95)
- Shewanella sp. (strain ANA-3): lgt (A0KZP6)
- Shewanella sp. (strain MR-4): lgt (Q0HG84)
- Shewanella sp. (strain MR-7): lgt (Q0HSH7)
- Shigella boydii serotype 18 (strain CDC 3083-94 / BS512): lgt (B2TYR3)
- Shigella boydii serotype 4 (strain Sb227): lgt (Q31XF9)
- Shigella dysenteriae serotype 1 (strain Sd197): lgt (Q32C93)
- Shigella flexneri: lgt (P60960)
- Shigella sonnei (strain Ss046): lgt (Q3YY32)
- Shouchella clausii (strain KSM-K16) (Alkalihalobacillus clausii): lgt (Q5WDH2)
- Sinorhizobium medicae (strain WSM419) (Ensifer medicae): lgt (A6UBQ4)
- Sodalis glossinidius (strain morsitans): lgt (Q2NRH2)
- Solidesulfovibrio magneticus (strain ATCC 700980 / DSM 13731 / RS-1) (Desulfovibrio magneticus): lgt (C4XU20)
- Staphylococcus aureus: lgt (P60963)
- Staphylococcus aureus (strain COL): lgt (Q5HHQ7)
- Staphylococcus aureus (strain JH1): lgt (A6TZP0)
- Staphylococcus aureus (strain JH9): lgt (A5IQW5)
- Staphylococcus aureus (strain MRSA252): lgt (Q6GIN0)
- Staphylococcus aureus (strain MSSA476): lgt (Q6GB69)
- Staphylococcus aureus (strain MW2): lgt (Q8NXL8)
- Staphylococcus aureus (strain Mu3 / ATCC 700698): lgt (A7WZQ9)
- Staphylococcus aureus (strain Mu50 / ATCC 700699): lgt (P60961)
- Staphylococcus aureus (strain N315): lgt (P60962)
- Staphylococcus aureus (strain NCTC 8325 / PS 47): lgt (Q2G044)
- Staphylococcus aureus (strain Newman): lgt (A6QF69)
- Staphylococcus aureus (strain USA300 / TCH1516): lgt (A8Z037)
- Staphylococcus aureus (strain USA300): lgt (Q2FIN2)
- Staphylococcus aureus (strain bovine RF122 / ET3-1): lgt (Q2YSG7)
- Staphylococcus carnosus (strain TM300): lgt (B9DJL7)
- Staphylococcus epidermidis (strain ATCC 12228 / FDA PCI 1200): lgt (Q8CTE6)
- Staphylococcus epidermidis (strain ATCC 35984 / DSM 28319 / BCRC 17069 / CCUG 31568 / BM 3577 / RP62A): lgt (Q5HQW7)
- Staphylococcus haemolyticus (strain JCSC1435): lgt (Q4L4I8)
- Staphylococcus saprophyticus subsp. saprophyticus (strain ATCC 15305 / DSM 20229 / NCIMB 8711 / NCTC 7292 / S-41): lgt (Q49VV9)
- Staphylococcus xylosus: lgt (Q9S1H4)
- Stenotrophomonas maltophilia (strain K279a): lgt (B2FPF9)
- Stenotrophomonas maltophilia (strain R551-3): lgt (B4SK34)
- Streptococcus agalactiae serotype III (strain NEM316): lgt (Q8E669)
- Streptococcus agalactiae serotype Ia (strain ATCC 27591 / A909 / CDC SS700): lgt (Q3K1W8)
- Streptococcus agalactiae serotype V (strain ATCC BAA-611 / 2603 V/R): lgt (Q8E0J4)
- Streptococcus equi subsp. equi (strain 4047): lgt (C0M7Z3)
- Streptococcus equi subsp. zooepidemicus (strain H70): lgt (C0MCZ9)
- Streptococcus equi subsp. zooepidemicus (strain MGCS10565): lgt (B4U3X6)
- Streptococcus gordonii (strain Challis / ATCC 35105 / BCRC 15272 / CH1 / DL1 / V288): lgt (A8AW76)
- Streptococcus mutans serotype c (strain ATCC 700610 / UA159): lgt (P72482)
- Streptococcus pneumoniae (strain 70585): lgt (C1C811)
- Streptococcus pneumoniae (strain ATCC 700669 / Spain 23F-1): lgt (B8ZKX1)
- Streptococcus pneumoniae (strain ATCC BAA-255 / R6): lgt (Q8DPA3)
- Streptococcus pneumoniae (strain Hungary19A-6): lgt (B1ICL2)
- Streptococcus pneumoniae (strain JJA): lgt (C1CF00)
- Streptococcus pneumoniae (strain P1031): lgt (C1CLC0)
- Streptococcus pneumoniae (strain Taiwan19F-14): lgt (C1CQU5)
- Streptococcus pneumoniae serotype 19F (strain G54): lgt (B5E5S0)
- Streptococcus pneumoniae serotype 2 (strain D39 / NCTC 7466): lgt (Q04JT8)
- Streptococcus pneumoniae serotype 4 (strain ATCC BAA-334 / TIGR4): lgt (Q97Q19)
- Streptococcus pyogenes serotype M1: lgt (P60965)
- Streptococcus pyogenes serotype M12 (strain MGAS2096): lgt (Q1JCV9)
- Streptococcus pyogenes serotype M12 (strain MGAS9429): lgt (Q1JMT5)
- Streptococcus pyogenes serotype M18 (strain MGAS8232): lgt (P60964)
- Streptococcus pyogenes serotype M2 (strain MGAS10270): lgt (Q1JHX9)
- Streptococcus pyogenes serotype M28 (strain MGAS6180): lgt (Q48UM6)
- Streptococcus pyogenes serotype M3 (strain ATCC BAA-595 / MGAS315): lgt (P0DC24)
- Streptococcus pyogenes serotype M3 (strain SSI-1): lgt (P0DC25)
- Streptococcus pyogenes serotype M4 (strain MGAS10750): lgt (Q1J7Q5)
- Streptococcus pyogenes serotype M49 (strain NZ131): lgt (B5XKG1)
- Streptococcus pyogenes serotype M5 (strain Manfredo): lgt (A2RFS5)
- Streptococcus pyogenes serotype M6 (strain ATCC BAA-946 / MGAS10394): lgt (Q5XD70)
- Streptococcus sanguinis (strain SK36): lgt (A3CP32)
- Streptococcus suis (strain 05ZYH33): lgt (A4VWT2)
- Streptococcus suis (strain 98HAH33): lgt (A4W334)
- Streptococcus thermophilus (strain ATCC BAA-250 / LMG 18311): lgt (Q5M532)
- Streptococcus thermophilus (strain ATCC BAA-491 / LMD-9): lgt (Q03LE6)
- Streptococcus thermophilus (strain CNRZ 1066): lgt (Q5M0J6)
- Streptococcus uberis (strain ATCC BAA-854 / 0140J): lgt (B9DRJ4)
- Streptomyces avermitilis (strain ATCC 31267 / DSM 46492 / JCM 5070 / NBRC 14893 / NCIMB 12804 / NRRL 8165 / MA-4680): lgt (Q82A79)
- Streptomyces coelicolor (strain ATCC BAA-471 / A3(2) / M145): lgt1 (Q9S2U8), lgt2 (Q9FBW3)
- Streptomyces griseus subsp. griseus (strain JCM 4626 / CBS 651.72 / NBRC 13350 / KCC S-0626 / ISP 5235): lgt (B1W0P3)
- Stutzerimonas stutzeri (strain A1501) (Pseudomonas stutzeri): lgt (A4VGL8)
- Symbiobacterium thermophilum (strain DSM 24528 / JCM 14929 / IAM 14863 / T): lgt (Q67SE9)
- Synechococcus elongatus (strain ATCC 33912 / PCC 7942 / FACHB-805) (Anacystis nidulans R2): lgt (Q31NV9)
- Synechococcus sp. (strain ATCC 27144 / PCC 6301 / SAUG 1402/1) (Anacystis nidulans): lgt (Q5N5A8)
- Synechococcus sp. (strain CC9902): lgt (Q3AWL5)
- Synechocystis sp. (strain ATCC 27184 / PCC 6803 / Kazusa): lgt (P72846)
- Teredinibacter turnerae (strain ATCC 39867 / T7901): lgt (C5BMA2)
- Thermoanaerobacter pseudethanolicus (strain ATCC 33223 / 39E) (Clostridium thermohydrosulfuricum): lgt (B0K897)
- Thermoanaerobacter sp. (strain X514): lgt (B0K3X0)
- Thermosynechococcus vestitus (strain NIES-2133 / IAM M-273 / BP-1): lgt (Q8DH03)
- Thermotoga maritima (strain ATCC 43589 / DSM 3109 / JCM 10099 / NBRC 100826 / MSB8): lgt (Q9WY05)
- Thermotoga petrophila (strain ATCC BAA-488 / DSM 13995 / JCM 10881 / RKU-1): lgt (A5IKR3)
- Thermus thermophilus (strain ATCC 27634 / DSM 579 / HB8): lgt (Q5SLA9)
- Thermus thermophilus (strain ATCC BAA-163 / DSM 7039 / HB27): lgt (Q72LP2)
- Tolumonas auensis (strain DSM 9187 / NBRC 110442 / TA 4): lgt (C4LD03)
- Treponema denticola (strain ATCC 35405 / DSM 14222 / CIP 103919 / JCM 8153 / KCTC 15104): lgt (P60974)
- Treponema pallidum (strain DSM 117211 / Nichols): lgt (O83824)
- Trichormus variabilis (strain ATCC 29413 / PCC 7937) (Anabaena variabilis): lgt (Q3MBP7)
- Tropheryma whipplei (strain TW08/27) (Whipple's bacillus): lgt (Q83HQ2)
- Tropheryma whipplei (strain Twist) (Whipple's bacillus): lgt (Q820B8)
- Ureaplasma parvum serovar 3 (strain ATCC 27815 / 27 / NCTC 11736): lgt (B1AI60)
- Ureaplasma parvum serovar 3 (strain ATCC 700970): lgt (Q9PR70)
- Ureaplasma urealyticum serovar 10 (strain ATCC 33699 / Western): lgt (B5ZAQ4)
- Verminephrobacter eiseniae (strain EF01-2): lgt (A1WMU7)
- Vibrio atlanticus (strain LGP32) (Vibrio splendidus (strain Mel32)): lgt (B7VJ77)
- Vibrio campbellii (strain ATCC BAA-1116): lgt (A7MXL0)
- Vibrio cholerae serotype O1 (strain ATCC 39315 / El Tor Inaba N16961): lgt (O87077)
- Vibrio cholerae serotype O1 (strain ATCC 39541 / Classical Ogawa 395 / O395): lgt (A5F8Y5)
- Vibrio cholerae serotype O1 (strain M66-2): lgt (C3LSS9)
- Vibrio parahaemolyticus serotype O3:K6 (strain RIMD 2210633): lgt (Q87SA1)
- Vibrio vulnificus (strain CMCP6): lgt (Q8DER8)
- Vibrio vulnificus (strain YJ016): lgt (Q7MNN7)
- Wigglesworthia glossinidia brevipalpis: lgt (Q8D2N5)
- Wolbachia pipientis subsp. Culex pipiens (strain wPip): lgt (B3CPW3)
- Wolbachia pipientis wMel: lgt (Q73H08)
- Wolbachia sp. subsp. Brugia malayi (strain TRS): lgt (Q5GTK3)
- Wolbachia sp. subsp. Drosophila simulans (strain wRi): lgt (C0R393)
- Wolinella succinogenes (strain ATCC 29543 / DSM 1740 / CCUG 13145 / JCM 31913 / LMG 7466 / NCTC 11488 / FDC 602W) (Vibrio succinogenes): lgt (Q7M7S6)
- Xanthomonas campestris pv. campestris (strain 8004): lgt (Q4UR34)
- Xanthomonas campestris pv. campestris (strain ATCC 33913 / DSM 3586 / NCPPB 528 / LMG 568 / P 25): lgt (Q8PCE8)
- Xanthomonas campestris pv. campestris (strain B100): lgt (B0RUI8)
- Xanthomonas citri pv. citri (strain 306): lgt (Q8PP47)
- Xanthomonas euvesicatoria pv. vesicatoria (strain 85-10) (Xanthomonas campestris pv. vesicatoria): lgt (Q3BX88)
- Xanthomonas oryzae pv. oryzae (strain KACC10331 / KXO85): lgt (Q5GWB4)
- Xanthomonas oryzae pv. oryzae (strain MAFF 311018): lgt (Q2NZH8)
- Xanthomonas oryzae pv. oryzae (strain PXO99A): lgt (B2SPS7)
- Xylella fastidiosa (strain 9a5c): lgt (Q9PB12)
- Xylella fastidiosa (strain M12): lgt (B0U3J1)
- Xylella fastidiosa (strain M23): lgt (B2I6F1)
- Xylella fastidiosa (strain Temecula1 / ATCC 700964): lgt (Q87BT3)
- Yersinia enterocolitica serotype O:8 / biotype 1B (strain NCTC 13174 / 8081): lgt (A1JPD0)
- Yersinia pestis: lgt (Q8ZHV0)
- Yersinia pestis (strain Pestoides F): lgt (A4TLC6)
- Yersinia pestis bv. Antiqua (strain Angola): lgt (A9R2R4)
- Yersinia pestis bv. Antiqua (strain Antiqua): lgt (Q1CAS0)
- Yersinia pestis bv. Antiqua (strain Nepal516): lgt (Q1CFB4)
- Yersinia pseudotuberculosis serotype I (strain IP32953): lgt (Q667F8)
- Yersinia pseudotuberculosis serotype IB (strain PB1/+): lgt (B2JZ67)
- Yersinia pseudotuberculosis serotype O:1b (strain IP 31758): lgt (A7FFD9)
- Yersinia pseudotuberculosis serotype O:3 (strain YPIII): lgt (B1JQC9)
- Zymomonas mobilis subsp. mobilis (strain ATCC 31821 / ZM4 / CP4): lgt (Q9FDM1)

This is EC 2.5.1.145, phosphatidylglycerol--prolipoprotein diacylglyceryl transferase.
Class: Transferases (EC 2.-.-.-) > Transferring alkyl or aryl groups, other than methyl groups (EC 2.5.-.-) > Transferring alkyl or aryl groups, other than methyl groups (EC 2.5.1.-)
Comments:
- This bacterial enzyme, which is associated with the membrane, catalyzes the transfer of an sn-1,2-diacylglyceryl group from phosphatidylglycerol to the sulfhydryl group of the prospective N-terminal cysteine of a prolipoprotein, the first step in the formation of mature triacylated lipoproteins. (part 2 of 2)
